9-Methylthio-2-nonanoic acid (cpd17418) in ModelSEED biochemistry

formula C10H17O3S, charge -1; SMILES CSCCCCCCCC(=O)C(=O)[O-]; InChIKey MJGXIOUQXYXGLP-UHFFFAOYSA-M

Synonyms: 2-Oxo-9-methylthiononanoic acid; 2-oxo-9-methylthiononanoate; 2-oxo-9-methylthiononanoic acid; 9-(methylsulfanyl)-2-oxononanoate; 9-(methylthio)-2-oxononanoate; 9-(methylthio)-2-oxononanoic acid

KEGG C17228; MetaCyc CPDQT-30

Formed in:
- 3-(6'-Methylthio)hexylmalate => CO2 + H+ + 9-Methylthio-2-nonanoic acid (rxn14244, EC 1.1.1.-)
- H+ + 3-carboxy-9-(methylsulfanyl)-2-oxononanoate => CO2 + 9-Methylthio-2-nonanoic acid (rxn44269)
- NAD + 3-(6'-Methylthio)hexylmalate <=> NADH + CO2 + 9-Methylthio-2-nonanoic acid (rxn44279)
Consumed in:
- H2O + Acetyl-CoA + 9-Methylthio-2-nonanoic acid <=> CoA + H+ + 2-(7'-Methylthio)heptylmalate (rxn14102, EC 2.3.3.-)
- L-Amino acid + 9-Methylthio-2-nonanoic acid <=> 2-Oxo acid + Pentahomomethionine (rxn14290, EC 2.6.1.-)
- 9-Methylthio-2-nonanoic acid + Amino-Acids-20 <=> Pentahomomethionine + 2-Oxo-carboxylates (rxn27072, EC 2.6.1.-)
- Acetyl-CoA + 9-Methylthio-2-nonanoic acid => CoA + 2-(7'-Methylthio)heptylmalate (rxn31072)